Isopentenyl diphosphate biosynthesis via DXP pathway in Glaesserella parasuis serovar 5 (strain SH0165) (Haemophilus parasuis)

Class: Isoprenoid biosynthesis

Sub-pathway: isopentenyl diphosphate from 1-deoxy-D-xylulose 5-phosphate
Step 1 of 6: 1-deoxy-D-xylulose 5-phosphate reductoisomerase, gene dxr (HAPS_0729), UniProt B8F4X2, EC 1.1.1.267
  1-deoxy-D-xylulose 5-phosphate + NADPH + H(+) => 2-C-methyl-D-erythritol 4-phosphate + NADP(+) [RHEA:13717]
  Cofactors: Mg(2+), Mn(2+)
  Evidence for the pathway: by sequence model
Step 4 of 6: 2-C-methyl-D-erythritol 2,4-cyclodiphosphate synthase, gene ispF (HAPS_0714), UniProt B8F4V8, EC 4.6.1.12
  4-CDP-2-C-methyl-D-erythritol 2-phosphate = 2-C-methyl-D-erythritol 2,4-cyclic diphosphate + CMP [RHEA:23864]
  Cofactors: a divalent metal cation
  Evidence for the pathway: by sequence model
Step 6 of 6: 4-hydroxy-3-methylbut-2-enyl diphosphate reductase, gene ispH (HAPS_1306), UniProt B8F6E6, EC 1.17.7.4
  isopentenyl diphosphate + 2 oxidized [2Fe-2S]-[ferredoxin] + H2O = (2E)-4-hydroxy-3-methylbut-2-enyl diphosphate + 2 reduced [2Fe-2S]-[ferredoxin] + 2 H(+) [RHEA:24488]
  dimethylallyl diphosphate + 2 oxidized [2Fe-2S]-[ferredoxin] + H2O = (2E)-4-hydroxy-3-methylbut-2-enyl diphosphate + 2 reduced [2Fe-2S]-[ferredoxin] + 2 H(+) [RHEA:24825]
  Cofactors: [4Fe-4S] cluster
  Evidence for the pathway: by sequence model
